Striatal projection pathways
Dopamine imbalance in Huntington's disease: a mechanism for the lack of behavioral flexibility. Jane Y. Chen, et al. Front Neurosci. 2013;7:114. PMC3701870, F1

Striatal projection pathways. In the direct “GO” pathway, MSNs expressing DA D1 receptors receive inputs from intratelencephalically projecting (IT) neurons in the cortex (Ctx) and project to the substantia nigra pars reticulata (SNr) as well as the internal segment of the globus pallidus (GPi). In the indirect “STOP” pathway, MSNs expressing DA D2 receptors receive inputs from pyramidal tract (PT) neurons in the Ctx and project to the external segment of the globus pallidus (GPe). The GPe, in turn, projects to the STN and SNr. Both D1 and D2 MSNs also receive afferents from the substantia nigra pars compacta (SNc) and thalamus (Thal).

Candidate Mus musculus genes, from OCR of the figure and alias matching: It, Pt, Tha1
